Reaction: H2O + m-Nitrophenyl-beta-D-galactoside <-> beta-D-Galactose + 3-Nitrophenol (SABIO-RK)

Escherichia coli: beta-galactosidase (EC 3.2.1.23).
  - m-Nitrophenyl-beta-D-galactoside + H2O => 3-Nitrophenol + beta-D-Galactose; rate law Michaelis-Menten; pH 7.5, 25 °C; Km(m-Nitrophenyl-beta-D-galactoside) 0.03 ± 0.003 M, kcat/Km(m-Nitrophenyl-beta-D-galactoside) 1920 M^-1 s^-1, kcat 51 s^-1
Escherichia coli: beta-galactosidase (EC 3.2.1.23), ebgA (P06864). Source: Catalysis by the large subunit of the second beta-galactosidase of Escherichia coli in the absence of the small subunit (PMID 7492325).
  - H2O + m-Nitrophenyl-beta-D-galactoside => 3-Nitrophenol + beta-D-Galactose
  - H2O + m-Nitrophenyl-beta-D-galactoside => beta-D-Galactose + 3-Nitrophenol
  - m-Nitrophenyl-beta-D-galactoside + H2O => beta-D-Galactose + 3-Nitrophenol; rate law Michaelis-Menten; recombinant; pH 7.5, 25 °C; kcat 0.72 s^-1, Km(m-Nitrophenyl-beta-D-galactoside) 0.00072 ± 0.05 M, kcat/Km(m-Nitrophenyl-beta-D-galactoside) 980 M^-1 s^-1
Escherichia coli: beta-galactosidase (EC 3.2.1.23), ebgA (P06864), ebgC (P0AC73), ebgA (P06864). Source: The catalytic consequences of experimental evolution. Transition-state structure during catalysis by the evolved beta-galactosidases of Escherichia coli (ebg enzymes) changed by a single mutational event (PMID 2505746).
  - m-Nitrophenyl-beta-D-galactoside + H2O => 3-Nitrophenol + beta-D-Galactose
  values for mutant epg_b, pH 7.5, 25.0 °C: Km(m-Nitrophenyl-beta-D-galactoside) 0.000332 M, kcat(m-Nitrophenyl-beta-D-galactoside) 11.1 s^-1
  values for mutant epg_a, pH 7.5, 25.0 °C: Km(m-Nitrophenyl-beta-D-galactoside) 0.0071 M, kcat(m-Nitrophenyl-beta-D-galactoside) 14.3 s^-1
Escherichia coli: beta-galactosidase (EC 3.2.1.23), ebgA (P06864), ebgC (P0AC73), ebgC (P0AC73). Source: The catalytic consequences of experimental evolution. Transition-state structure during catalysis by the evolved beta-galactosidases of Escherichia coli (ebg enzymes) changed by a single mutational event (PMID 2505746).
  - H2O + m-Nitrophenyl-beta-D-galactoside => 3-Nitrophenol + beta-D-Galactose
  values for mutant epg_b, pH 7.5, 25.0 °C: Km(m-Nitrophenyl-beta-D-galactoside) 0.000332 M, kcat(m-Nitrophenyl-beta-D-galactoside) 11.1 s^-1
  values for mutant epg_a, pH 7.5, 25.0 °C: Km(m-Nitrophenyl-beta-D-galactoside) 0.0071 M, kcat(m-Nitrophenyl-beta-D-galactoside) 14.3 s^-1